Isoleucine degradation
KEGG network element N00856, Homo sapiens
Type: Reference

Definition
2-MB-CoA -- (ACADS,ACADSB,ACADM) >> (ECHS1,HADHA) >> (HSD17B10,HADH) >> (ACAA1/2,HADHB) -> Propanoyl-CoA

Steps
Step 1: 2-MB-CoA ((S)-2-Methylbutanoyl-CoA) is converted or moved to Propanoyl-CoA by (ACADS,ACADSB,ACADM), then (ECHS1,HADHA), then (HSD17B10,HADH), then (ACAA1/2,HADHB) (ACAA1, ACAA2, HADHB).

Metabolites
(S)-2-Methylbutanoyl-CoA (C15980)
Propanoyl-CoA (C00100)

Genes
ACADS; acyl-CoA dehydrogenase short chain (GeneID 35)
ACADSB; acyl-CoA dehydrogenase short/branched chain (GeneID 36)
ACADM; acyl-CoA dehydrogenase medium chain (GeneID 34)
ECHS1; enoyl-CoA hydratase, short chain 1 (GeneID 1892)
HADHA; hydroxyacyl-CoA dehydrogenase trifunctional multienzyme complex subunit alpha (GeneID 3030)
HSD17B10; hydroxysteroid 17-beta dehydrogenase 10 (GeneID 3028)
HADH; hydroxyacyl-CoA dehydrogenase (GeneID 3033)
ACAA1; acetyl-CoA acyltransferase 1 (GeneID 30)
ACAA2; acetyl-CoA acyltransferase 2 (GeneID 10449)
HADHB; hydroxyacyl-CoA dehydrogenase trifunctional multienzyme complex subunit beta (GeneID 3032)

Network maps
Valine, leucine and isoleucine degradation (nt06024)

Pathways
Valine, leucine and isoleucine degradation (hsa00280)
